Organism: Escherichia coli K-12 MG1655
Source: RegulonDB 14.5
Location: 1086106-1092289, reverse strand
Promoter sequences: the transcription start is the capital letter

Genes in order:
1. pgaA (b1024): partially deacetylated poly-β-1,6-N-acetyl-D-glucosamine export porin
2. pgaB (b1023): poly-β-1,6-N-acetyl-D-glucosamine N-deacetylase and β-1,6 glycoside hydrolase
3. pgaC (b1022): poly-N-acetyl-D-glucosamine synthase subunit PgaC
4. pgaD (b1021): poly-N-acetyl-D-glucosamine synthase subunit PgaD

Transcription units:
- pgaA, pgaB, pgaC, pgaD, from promoter pgaAp, start -234 from pgaA, sequence ccgaaatcatgcatcggaatttactgatttaattattttaatcctaatttattttgaaaaAggcattgggatttatgccgt; activated by NhaR-Na+; repressed by OmpR-P, carbon storage regulator CsrA. Weak evidence, PMID 15090514, 28470798, 33329496.

Operon: pgaABCD
